Pathway map shows the interactions and reactions between molecules in phosphotransferase system
Enterococcus proliferates via the phosphotransferase system in the disrupted gut microbiota after allogeneic haematopoietic stem cell transplantation. Akihisa Hino, et al. Br J Haematol. 2025 Sep 07;207(5). PMC12624166, F2

The pathway map shows the interactions and reactions between molecules in phosphotransferase system. Genes highlighted in red showed significant activation
